A mathematical model


Rules and equations
- ans = 1e+09 * Rb / sr
- blsd = 0.003
- bodySurface = 1.9
- chmsl = 668
- cld = cldFil
- cldFil = 0.833
- cldPeg = 0.362
- conc = fdc + blsd * 1e-09
- crt50 = 0.0015
- crtm = dcrt / (crt50 + dcrt)
- dchm = Chm * kchm
- dcrt = Crt * kcrt
- deltaChemotherapy = 1
- deltaCorticoids = 1
- deltaTreatment = 1
- dosisChemo = 75
- dosisCorticoids = 20
- dosisTreatment = dosisTreatmentFIL
- dosisTreatmentFIL = 300
- dosisTreatmentPEG = 1000
- endChemotherapy = 4
- endCorticoids = 2
- endTreatment = 1
- fdc = 0.5 * (tdc - trc - kd * 1e-09 + ((tdc - trc - kd * 1e-09) * (tdc - trc - kd * 1e-09) + 4 * kd * tdc * 1e-09)^0.5)
- filMolarMass = 18802.9
- fsc = fscFil
- fscFil = 1
- fscPeg = 0.646
- kc = 0.12
- kchm = 0.0724
- kcrt = 0.2
- kd = kdFil
- kdFil = 0.0237
- kdPeg = 0.0959
- ke = cld / vd
- kint = kintH
- kintC = 0.113
- kintH = 0.197
- kp = 0.0276
- ksc = kscFil
- kscFil = 0.123
- kscPeg = 0.0188
- ktr = 0.033
- lag8 = 16.3
- lag9 = 66.2
- rdc = tdc - fdc
- scenario__weight = 1
- sr = 0.059
- st1 = 1 + stm1 * ((1 - crtm) * rdc / trc + crtm)
- st2 = 1 + stm2 * ((1 - crtm) * rdc / trc + crtm)
- stm = chmsl * dchm
- stm1 = 7.53
- stm2 = stm2H
- stm2C = 3.89
- stm2H = 5.21
- tChemotherapy = 9
- tCorticoids = 8
- tTreatment = 1
- tdc = Dt / vd
- trc = Rb
- vd = vdFil
- vdFil = 3.12
- vdPeg = 5.76
- d(Chm)/dt = 0.000277778 * (-kchm * Chm)
- d(Crt)/dt = 0.000277778 * (-kcrt * Crt)
- d(Dt)/dt = (ksc * Sc - ke * fdc * vd - kint * rdc * vd) * 0.000277778
- d(Mt)/dt = 0.000277778 * (ktr * st2 * Sm - (ktr * st2 + stm) * Mt)
- d(Pm1)/dt = 0.000277778 * (ktr * st2 * Mt - ktr * st2 * Pm1)
- d(Pm2)/dt = 0.000277778 * (ktr * st2 * Pm1 - ktr * st2 * Pm2)
- d(Rb)/dt = 0.000277778 * (ktr * st2 * Pm2 - kc * Rb)
- d(Sc)/dt = (-ksc * Sc) * 0.000277778
- d(Sm)/dt = 2.77778e-13 * (kp * st1 - ktr * st2 * Sm * 1e+09)

Parameters
Chm = 0 10^-3 gram; Crt = 0 10^-3 gram; Dt = 0 mole; Mt litre^-1 avogadro; Pm1 litre^-1 avogadro; Pm2 litre^-1 avogadro; Rb litre^-1 avogadro; Sc = 0 mole; Sm litre^-1 avogadro

Initial assignments
- Mt = 1e-09 * kp / ktr
- Pm1 = 1e-09 * kp / ktr
- Pm2 = 1e-09 * kp / ktr
- Rb = 1e-09 * kp / kc
- Sm = 1e-09 * kp / ktr

Events
- Chemotherapy: when rem((time - (tChemotherapy + lag9) * 3600) / (deltaChemotherapy * 86400), 1) <= 0.5, set Chm = Chm + dosisChemo * bodySurface
- Corticoids: when rem((time - (tCorticoids + lag8) * 3600) / (deltaCorticoids * 86400), 1) <= 0.5, set Crt = Crt + dosisCorticoids
- TreatmentInjection: when rem((time - tTreatment * 3600) / (deltaTreatment * 86400), 1) <= 0.5, set Sc = Sc + fsc * dosisTreatment / filMolarMass * 1e-06

This is Melhem 2017 - Neutropenia Model (BioModels MODEL2211040001).



The objective of the present study was to use pharmacokinetic–pharmacodynamic modelling to characterize the effects of chemotherapy on the granulopoietic system and to predict the absolute neutrophil counts (ANCs) for patients with chemotherapy-induced neutropenia
Publication: Pharmacokinetic-pharmacodynamic modelling of neutrophil response to G-CSF in healthy subjects and patients with chemotherapy-induced neutropenia. | Melhem M, Delor I, Pérez-Ruixo JJ, Harrold J, Chow A, Wu L, Jacqmin P | British journal of clinical pharmacology , 5/ 2018 , Volume 84 , Issue 5 , pages: 911-925 , DOI: 10.1111/bcp.13504